Hypothetical biosynthetic pathways of monoterpenoids (MTs) and phenylpropanoids (PPs) in Perilla frutescens
Pharmacological effects, classification, genetic and molecular studies of different chemotypes essential oil of Perilla frutescens (L.) Britt.: A review. Wei Wei, et al. J Pharm Anal. 2026 May;16(5). PMC13226808, F5

Hypothetical biosynthetic pathways of monoterpenoids (MTs) and phenylpropanoids (PPs) in Perilla frutescens. Bold letters and purple dotted arrows indicate the steps of putative genes involved in biosynthesis of these chemotypes that not been characterized functionally, whereas blue solid arrows denote the biosynthesis steps of genes that have been characterized functionally. PA: perillaldehyde; PK: perilla ketone; PL: perillene; PT: piperitenone; C: citral; EK: elsholtziaketone; SF: shisofuran; PP-as: (E)-asarone; PP-n: nothoapiole; PP-m: myristicin; PP-d: dillapiole; PP-e: elemicin; PP-a: apiole. By Figdraw.com
